Thiamine diphosphate biosynthesis in Bacillus subtilis (strain 168)

Class: Cofactor biosynthesis

Member: Aminopyrimidine aminohydrolase, gene tenA (BSU11650), UniProt P25052, EC 3.5.99.2
  4-amino-5-aminomethyl-2-methylpyrimidine + H2O = 4-amino-5-hydroxymethyl-2-methylpyrimidine + NH4(+) [RHEA:31799] PMID:17618314
  thiamine + H2O = 5-(2-hydroxyethyl)-4-methylthiazole + 4-amino-5-hydroxymethyl-2-methylpyrimidine + H(+) [RHEA:17509] PMID:17618314
  Function: Catalyzes an amino-pyrimidine hydrolysis reaction at the C5' of the pyrimidine moiety of thiamine compounds, a reaction that is part of a thiamine salvage pathway. Thus, catalyzes the conversion of 4-amino-5-aminomethyl-2-methylpyrimidine to 4-amino-5-hydroxymethyl-2-methylpyrimidine (HMP). To a lesser extent, is also able to catalyze the hydrolytic cleavage of thiamine; however, this thiaminase activity is unlikely to be physiologically relevant. Therefore, is involved in the regeneration of the thiamine pyrimidine from thiamine degraded products present in the environment, rather than in thiamine degradation.
  Evidence for the pathway: experimental (PMID:17618314)
Member: Thiazole tautomerase, gene tenI (BSU11660), UniProt P25053, EC 5.3.99.10
  2-[(2R,5Z)-2-carboxy-4-methylthiazol-5(2H)-ylidene]ethyl phosphate = 2-(2-carboxy-4-methylthiazol-5-yl)ethyl phosphate [RHEA:31459] PMID:21534620
  Function: Catalyzes the irreversible aromatization of 2-((2R,5Z)-2-carboxy-4-methylthiazol-5(2H)-ylidene)ethyl phosphate (cThz*-P) to 2-(2-carboxy-4-methylthiazol-5-yl)ethyl phosphate (cThz-P), a step in the biosynthesis of the thiazole phosphate moiety of thiamine. Cannot use cThz* as substrate, indicating that the phosphate group is essential. Has no thiamine phosphate synthase activity, despite a high sequence similarity with ThiE.
  Evidence for the pathway: curator inference (PMID:21534620)
Member: Phosphomethylpyrimidine synthase, gene thiC (BSU08790), UniProt P45740, EC 4.1.99.17
  5-amino-1-(5-phospho-beta-D-ribosyl)imidazole + S-adenosyl-L-methionine = 4-amino-2-methyl-5-(phosphooxymethyl)pyrimidine + CO + 5'-deoxyadenosine + formate + L-methionine + 3 H(+) [RHEA:24840]
  Cofactors: [4Fe-4S] cluster
  Evidence for the pathway: by sequence model
Member: Sulfur carrier protein ThiS adenylyltransferase, gene thiF (BSU11700), UniProt O31619, EC 2.7.7.73
  [ThiS sulfur-carrier protein]-C-terminal Gly-Gly + ATP + H(+) = [ThiS sulfur-carrier protein]-C-terminal Gly-Gly-AMP + diphosphate [RHEA:43344]
  Cofactors: Zn(2+)
  Function: Catalyzes the adenylation by ATP of the carboxyl group of the C-terminal glycine of sulfur carrier protein ThiS.
Member: Thiazole synthase, gene thiG (BSU11690), UniProt O31618, EC 2.8.1.10
  [ThiS sulfur-carrier protein]-C-terminal-Gly-aminoethanethioate + 2-iminoacetate + 1-deoxy-D-xylulose 5-phosphate = [ThiS sulfur-carrier protein]-C-terminal Gly-Gly + 2-[(2R,5Z)-2-carboxy-4-methylthiazol-5(2H)-ylidene]ethyl phosphate + 2 H2O + H(+) [RHEA:26297] PMID:14567704
  Location: Cytoplasm
  Function: Catalyzes the rearrangement of 1-deoxy-D-xylulose 5-phosphate (DXP) to produce the thiazole phosphate moiety of thiamine. Sulfur is provided by the thiocarboxylate moiety of the carrier protein ThiS. In vitro, sulfur can be provided by H(2)S.
Member: Probable tRNA sulfurtransferase, gene thiI (BSU29580), UniProt O34595, EC 2.8.1.4
  [ThiI sulfur-carrier protein]-S-sulfanyl-L-cysteine + a uridine in tRNA + 2 reduced [2Fe-2S]-[ferredoxin] + ATP + H(+) = [ThiI sulfur-carrier protein]-L-cysteine + a 4-thiouridine in tRNA + 2 oxidized [2Fe-2S]-[ferredoxin] + AMP + diphosphate [RHEA:24176]
  [ThiS sulfur-carrier protein]-C-terminal Gly-Gly-AMP + S-sulfanyl-L-cysteinyl-[cysteine desulfurase] + AH2 = [ThiS sulfur-carrier protein]-C-terminal-Gly-aminoethanethioate + L-cysteinyl-[cysteine desulfurase] + A + AMP + 2 H(+) [RHEA:43340]
  Location: Cytoplasm
  Function: Catalyzes the ATP-dependent transfer of a sulfur to tRNA to produce 4-thiouridine in position 8 of tRNAs, which functions as a near-UV photosensor. Also catalyzes the transfer of sulfur to the sulfur carrier protein ThiS, forming ThiS-thiocarboxylate. This is a step in the synthesis of thiazole, in the thiamine biosynthesis pathway. The sulfur is donated as persulfide by IscS.
  Evidence for the pathway: by sequence model
Member: Glycine oxidase, gene thiO (BSU11670), UniProt O31616, EC 1.4.3.19
  glycine + O2 + H2O = glyoxylate + H2O2 + NH4(+) [RHEA:11532] PMID:11744710, PMID:19864430, PMID:9827558
  N-ethylglycine + O2 + H2O = ethylamine + glyoxylate + H2O2 [RHEA:12472] PMID:11744710, PMID:19864430, PMID:9827558
  sarcosine + O2 + H2O = methylamine + glyoxylate + H2O2 [RHEA:15165] PMID:11744710, PMID:19864430, PMID:9827558
  D-alanine + O2 + H2O = pyruvate + H2O2 + NH4(+) [RHEA:22688] PMID:11744710, PMID:19864430, PMID:9827558
  glyphosate + O2 + H2O = aminomethylphosphonate + glyoxylate + H2O2 + H(+) [RHEA:52740] PMID:19864430
  Cofactors: FAD
  Regulation: Is competitively inhibited by glycolate.
  Location: Cytoplasm
  Evidence for the pathway: experimental (PMID:12627963)
Member: Sulfur carrier protein ThiS, gene thiS (BSU11680), UniProt O31617
  Function: Is the sulfur donor in the synthesis of the thiazole phosphate moiety of thiamine phosphate.
Member: N-formyl-4-amino-5-aminomethyl-2-methylpyrimidine deformylase, gene ylmB (BSU15350), UniProt O31724, EC 3.5.1.-
  N-formyl-4-amino-5-aminomethyl-2-methylpyrimidine + H2O = 4-amino-5-aminomethyl-2-methylpyrimidine + formate [RHEA:46212] PMID:17618314
  Cofactors: Zn(2+), Co(2+)
  Function: Catalyzes the deformylation of the formylaminopyrimidine N-formyl-4-amino-5-aminomethyl-2-methylpyrimidine (FAMP) to give the corresponding aminopyrimidine.
  Evidence for the pathway: experimental (PMID:17618314)

Sub-pathway: 4-amino-2-methyl-5-diphosphomethylpyrimidine from 5-amino-1-(5-phospho-D-ribosyl)imidazole
Step 2 of 3: Hydroxymethylpyrimidine/phosphomethylpyrimidine kinase, gene thiD (BSU11710), UniProt O31620, EC 2.7.1.49, 2.7.4.7
  4-amino-5-hydroxymethyl-2-methylpyrimidine + ATP = 4-amino-2-methyl-5-(phosphooxymethyl)pyrimidine + ADP + H(+) [RHEA:23096] PMID:14973012
  4-amino-2-methyl-5-(phosphooxymethyl)pyrimidine + ATP = 4-amino-2-methyl-5-(diphosphooxymethyl)pyrimidine + ADP [RHEA:19893] PMID:14973012
Step 3 of 3: Hydroxymethylpyrimidine/phosphomethylpyrimidine kinase, gene thiD (BSU11710), UniProt O31620, EC 2.7.1.49, 2.7.4.7
  4-amino-5-hydroxymethyl-2-methylpyrimidine + ATP = 4-amino-2-methyl-5-(phosphooxymethyl)pyrimidine + ADP + H(+) [RHEA:23096] PMID:14973012
  4-amino-2-methyl-5-(phosphooxymethyl)pyrimidine + ATP = 4-amino-2-methyl-5-(diphosphooxymethyl)pyrimidine + ADP [RHEA:19893] PMID:14973012

Sub-pathway: 4-methyl-5-(2-phosphoethyl)-thiazole from 5-(2-hydroxyethyl)-4-methylthiazole
Step 1 of 1: Hydroxyethylthiazole kinase, gene thiM (BSU38300), UniProt P39593, EC 2.7.1.50
  5-(2-hydroxyethyl)-4-methylthiazole + ATP = 4-methyl-5-(2-phosphooxyethyl)-thiazole + ADP + H(+) [RHEA:24212] PMID:9139923
  Cofactors: Mg(2+)
  Evidence for the pathway: experimental (PMID:9139923)

Sub-pathway: thiamine diphosphate from thiamine
Step 1 of 1: Thiamine pyrophosphokinase, gene thiN (BSU15800), UniProt O34664, EC 2.7.6.2
  thiamine + ATP => thiamine diphosphate + AMP + H(+) [RHEA:11576] PMID:15150256
  Evidence for the pathway: experimental (PMID:15150256)

Sub-pathway: thiamine phosphate from 4-amino-2-methyl-5-diphosphomethylpyrimidine and 4-methyl-5-(2-phosphoethyl)-thiazole
Step 1 of 1: Thiamine-phosphate synthase, gene thiE (BSU38290), UniProt P39594, EC 2.5.1.3
  2-[(2R,5Z)-2-carboxy-4-methylthiazol-5(2H)-ylidene]ethyl phosphate + 4-amino-2-methyl-5-(diphosphooxymethyl)pyrimidine + 2 H(+) = thiamine phosphate + CO2 + diphosphate [RHEA:47844] PMID:9139923
  2-(2-carboxy-4-methylthiazol-5-yl)ethyl phosphate + 4-amino-2-methyl-5-(diphosphooxymethyl)pyrimidine + 2 H(+) = thiamine phosphate + CO2 + diphosphate [RHEA:47848] PMID:9139923
  4-methyl-5-(2-phosphooxyethyl)-thiazole + 4-amino-2-methyl-5-(diphosphooxymethyl)pyrimidine + H(+) = thiamine phosphate + diphosphate [RHEA:22328] PMID:9139923
  Cofactors: Mg(2+)

Sub-pathway: thiamine diphosphate from thiamine phosphate
Step 1 of 1: Thiamine-monophosphate kinase, gene thiL (BSU05900), UniProt O05514, EC 2.7.4.16
  thiamine phosphate + ATP = thiamine diphosphate + ADP [RHEA:15913]
  Function: Catalyzes the ATP-dependent phosphorylation of thiamine-monophosphate (TMP) to form thiamine-pyrophosphate (TPP), the active form of vitamin B1.
  Evidence for the pathway: by sequence model
